Reaction: NAD+ + 3alpha,11beta,21-Trihydroxy-20-oxo-5beta-pregnan-18-al <-> NADH + H+ + 11beta,21-Dihydroxy-3,20-oxo-5beta-pregnan-18-al (SABIO-RK)